Candidate Homo sapiens genes, from OCR of the figure and alias matching: AREG, IL6, IL22, IL21, SOAT1, STAT1, STAT2, STAT3, STAT4, STAT6, STAT5A, STAT5B, MIRLET7B, TGFB1, TGFB2, TGFB3, EPHB2, MAPK1, MAPK3, CD36, FAT1, SMAD3

Caption: Fibroblasts play a key role in excessive ECM deposition and stricture formation in IBD. Th17 cells and Stat3 signalling pathway drive fibrosis in IBD via activation of fibroblasts (a). AIEC suppresses let‐7b secretion from intestinal epithelial cells, leading to the transformation of intestinal macrophages into fibroblasts and intestinal fibrosis. NOD2 mutations contribute to the activation of fibroblasts and macrophages, potentially leading to development of strictures (b). HucMSCs and ISCs exhibit therapeutic effects in IBD‐related fibrosis by inhibiting proliferation, migration, and activation of fibroblasts and promoting tissue regeneration (c). Dysregulated lipid metabolism genes contribute to fibrogenesis in adipose tissue, and the FC3 subset of fibroblasts is associated with intestinal fibrosis. Additionally, stem cells promote fibrogenesis through modulation of lipid metabolism and fibroblast function (d). AIEC, adherent‐invasive Escherichia coli; HucMSCs, Human umbilical cord mesenchymal stem cells; IBD, inflammatory bowel disease; ISCs, intestinal stem cells
Paper: Intestinal strictures in Crohn's disease: An update from 2023. Zishan Liu, et al. United European Gastroenterol J. 2024 Jul;12(6). PMC11250166, F1
Pathway figure: Fibroblasts play a key role in excessive ECM deposition and stricture formation in IBD
